Olfr1029 (MGI:MGI:3030863)
GO-CAM causal activity model. Organism: Mus musculus.

Annotated activities:
- Or5m11b acts causally upstream of or within G protein-coupled receptor signaling pathway [PMID 14611657]
- Or5m11b acts causally upstream of or within sensory perception of smell [PMID 14611657]
- Or5m11b has olfactory receptor activity [PMID 14611657]
Other statements:
- Or5m11b (located in membrane) [PMID 14611657]